MNXR198833: methylcrotonoyl-CoA carboxylase

Reaction: hydrogencarbonate (MNXM1094693) + 3-methylbut-2-enoyl-CoA (MNXM1363971) + 4 H(+) (MNXM1) + ATP (MNXM3) = trans-3-Methylglutaconyl-CoA (MNXM1364679) + ADP (MNXM40333) + phosphate (MNXM9)
Mass and charge balanced.
Compounds:
- hydrogencarbonate (MNXM1094693; chebi:17544), CHO3, charge -1, SMILES [H]OC(=O)[O-]
- 3-methylbut-2-enoyl-CoA (MNXM1363971; chebi:57344), C26H38N7O17P3S, charge -4, SMILES CC(C)=CC(=O)SCCNC(=O)CCNC(=O)[C@H](O)C(C)(C)COP(=O)([O-])OP(=O)([O-])OC[C@H]1O[C@@H](N2C=NC3=C2N=CN=C3N)[C@H](O)[C@@H]1OP(=O)([O-])[O-]
- H(+) (MNXM1; mnx:PROTON), H, charge 1, SMILES [H+]
- ATP (MNXM3; chebi:30616), C10H12N5O13P3, charge -4, SMILES NC1=NC=NC2=C1N=CN2[C@@H]1O[C@H](COP(=O)([O-])OP(=O)([O-])OP(=O)([O-])[O-])[C@@H](O)[C@H]1O
- trans-3-Methylglutaconyl-CoA (MNXM1364679; sabiorkM:2711), C27H42N7O19P3S, charge 0, SMILES C/C(=C\C(=O)O)CC(=O)SCCN=C(O)CCN=C(O)[C@H](O)C(C)(C)COP(=O)(O)OP(=O)(O)OC[C@H]1O[C@@H](N2C=NC3=C(N)N=CN=C32)[C@H](O)[C@@H]1OP(=O)(O)O
- ADP (MNXM40333; chebi:456216), C10H12N5O10P2, charge -3, SMILES NC1=NC=NC2=C1N=CN2[C@@H]1O[C@H](COP(=O)([O-])OP(=O)([O-])[O-])[C@@H](O)[C@H]1O
- phosphate (MNXM9; chebi:43474), HO4P, charge -2, SMILES [H]OP(=O)([O-])[O-]
EC numbers: 6.4.1.4 (methylcrotonoyl-CoA carboxylase)

The same reaction in each source database:
- SABIO-RK 3859: ATP + Hydrogencarbonate + 3-Methylcrotonyl-CoA = ADP + Phosphate + trans-3-Methylglutaconyl-CoA
